EC 2.4.2.56: kaempferol 3-O-xylosyltransferase

Other names: flavonol 3-O-xylosyltransferase
Class: Transferases (EC 2.-.-.-) > Glycosyltransferases (EC 2.4.-.-) > Pentosyltransferases (EC 2.4.2.-)
Reaction catalysed:
- kaempferol + UDP-alpha-D-xylose = kaempferol 3-O-beta-D-xyloside + UDP + H(+)
Rhea reactions: kaempferol + UDP-alpha-D-xylose = kaempferol 3-O-beta-D-xyloside + UDP + H(+) (RHEA:22244)
Comments:
- The enzyme from the plant Euonymus alatus also catalyzes the 3-O-D-xylosylation of other flavonols (e.g. quercetin, isorhamnetin, rhamnetin, myricetin, fisetin) with lower activity.
